# Clavamycin A
KEGG compound C06667

## Properties
  Formula: C16H22N4O9
  Exact mass: 414.1387
  Mol weight: 414.37

## Cross-references
  CAS: 103059-93-4
  PubChem: 8892
  ChEBI: 3734
  KNApSAcK: C00017761
  J-GLOBAL: J41.468I
